SynGO synapse annotation of Psen1
Organism: Mus musculus
Type: Gene Ontology causal activity model
Rationale: 20/3/2018 Pim Note: the annotation for Presenilin-1 and Presenilin-2 is correlational. 1] Presenilin-1/2 are shown to cleave NGL1 in non-neuronal cells, and 2] the truncated NGL1 version is shown to lack synaptogenic activity. I decided that this information together with the data on ADAM10, which is a known 'shedase' for gamma-secretase, is still convincing enough to ward an annotation. Background: This paper shows that NLG1 is proteolytically cleaved in a two step process by the ADAM10 and gamma-secretase protease in sequence. Cleavage by ADAM10 ratains the synaptogenic activity of NLG1, but is needed for gamma-sectretase to complete the job and remove NLG1 activity. Fig.2: "Proteolytic Processing of NLG1 in Presenilin or ADAM Knockout Cells" - "Next we analyzed the metabolism of NLGs in mouse embryonic fibroblasts from Psen1-/-/Psen2-/- double knockout mice (DKO cells), which completely lacks the γ-secretase activity (Herreman et al., 2000). Accumulation of NLG-CTFs was observed upon the overexpression of hemagglutinin (HA)-tagged NLGs in DKO cells (Figure 2A). However, the levels of the accumulated NLG-CTFs were significantly reduced by the coexpression of human PS1, indicating that γ-secretase activity is responsible for the processing of NLG-CTFs" - "To test whether ADAM10 is involved in the processing of NLGs, we overexpressed HA-tagged NLG1 or NLG2 in murine embryonic fibroblasts (MEFs) obtained from ADAM10 knockout (Adam10-/-) or heterozygous (Adam10+/-) mice (Figure 2B) (Hartmann et al., 2002). In Adam10-/- MEF, the generation of sNLG1 was significantly reduced. In contrast, no change in NLG1 processing was observed in MEFs obtained from knockout mice of other ADAMs (i.e., Adam8-/-, Adam17-/-, Adam19-/-, Adam9-/-;Adam12-/-;Adam15-/- [TKO]) " Fig.3: "Pharmacological and Genetic Analyses of NLG1 Shedding in Neurons - "To further examine the role of ADAM10 in the processing of endogenous NLG1, we treated rat primary neurons obtained from E18 pups with INCB3619, a known ADAM10/17 inhibitor (Witters et al., 2008). INCB3619 abolished the secretion of sNLG1 in a similar manner to that of sAPPα, the latter being generated by ADAM10 (IC50: 1.6 μM) " - "Moreover, overexpression of ADAM10 in mouse primary neurons increased the production of sNLG1 (Figure S2B). Lastly, to demonstrate the physiological significance of ADAM10 in NLG1 processing in vivo, we incubated the brain microsome from postnatal day (P) 18 neuron-specific conditional ADAM10 knockout mice (Adam10flox/flox; CamKII-Cre) (Figure 3I). Notably, the levels of NLG1-FL were increased in the microsome fractions from brains of Adam10 conditional knockout mice, whereas sNLG1 production was significantly decreased (Figures 3J and 3K). Taken together, we concluded that the major physiological sheddase of NLG1 in brain is ADAM10." Fig.5: "Activity-Dependent Shedding of NLG1 in Primary Neurons" - "To investigate the effect of synaptic activity on NLG1 processing, we treated rat primary neuronal culture at day in vitro (DIV) 11 with a set of compounds. Fifteen minute treatments with glutamate or NMDA significantly increased the sNLG1 level in the conditioned media, which was abolished by addition of NMDA receptor antagonists (i.e., D-AP5 and MK-801)" Fig.8: "Effect of Truncated NLG1 on Spine Formation" - "To analyze the functional impact of NLG1 processing on its spinogenic activity, we overexpressed NLG1 and its derivatives in dentate granule cells of the organotypic hippocampal slice culture obtained from P6 rat, in which local-circuit synaptic interactions are preserved. Overexpression of NLG1-FL significantly increased the spine density at the apical dendrites of granule cells. " - "Unexpectedly, NLG1-ΔE increased the spine density at a similar level to NLG1-FL, suggesting that the NLG1-CTF lacking the ectodomain retains the spinogenic effect. However, NLG1-ICD failed to increase the spine density. Thus, the function of membrane-tethered form of NLG1-ICD (aka, NLG1-ΔE or NLG1-CTF) was abolished by liberation from the membrane by the γ-secretase cleavage and subsequent degradation. Finally, to directly test whether NLG1 shedding modulates the spinogenic function, we analyzed the dendritic spines of transfected rat hippocampal primary neurons obtained from E18 pups (Figure 8C). We transfected wild-type or PKQQ/AAAA mutant NLG1 together with green fluorescent protein (GFP) into primary neurons at DIV6 and fixed them at DIV20. The numbers of spines in neurons expressing wild-type NLG1 showed an increased trend compared to those in mock-transfected neurons, but not with a statistical significance. However, the spine density was significantly increased in neurons transfected with the mutant NLG1 (Figure 8D), suggesting that cleavage-deficient mutation enhanced the NLG1 function in primary neurons.". Experimental description: - "Hippocampal slice cultures were prepared from P6 rats as previously described..." - "Transfection of mutant NLG1 in rat hippocampal primary neurons were performed ..." - "SV40-transformed mouse embryonic fibroblast (MEF) derived from wild-type (wt) or PSen1-/- PSen2-/- (DKO) littermates..." - Species of over-expressed ADAM10 is not stated in the publication.

Annotated activities:
1. activity of Psen1 [cell fractionation, cell-based assay, confocal microscopy, knockout, qualitative western immunoblotting: PMID 23083742]
   part of: regulation of postsynapse organization (occurs in glutamatergic synapse (part of hippocampal formation)) [PMID 23083742]

Gene products: Psen1